Clinical Sphingolipids Pathway in Parkinson’s Disease: From GCase to Integrated-Biomarker Discovery
Clinical Sphingolipids Pathway in Parkinson’s Disease: From GCase to Integrated-Biomarker Discovery. Ali Esfandiary, et al. Cells. 2022 Apr;11(8):1353. PMC9028315, F3

Evidence-based alterations in the sphingolipids’ catabolism pathway implicated in PD tissues. The overall changes show a decrease in the activity of the enzyme which is accompanied by increased levels of substrates [,,,,,]. Corresponding references for data, their percentage of changes and tissues of origin are contained in the . PD brain data are generated from definitive PD cases and, as such, they are considered more valuable than CSF or serum data in describing metabolic shifts. Green-colored arrow upward: increase; red-colored arrow downward: decrease; hyphen: no change. (Created with BioRender.com. accessed on 15 November 2021).

Automatic matches of the figure's words to Mus musculus gene names (unchecked): oh, Gal, Cor
